RAB2A: innate immunity interactions
Curated in InnateDB. Organism: Homo sapiens.

- GAPDH physically interacts with RAB2A (physical interaction). coimmunoprecipitation, epithelial cell, cervical cancer cell line, PMID 15485821